DDIT4 (DNA-damage-inducible transcript 4)
Signalling relations curated in SPIKE. Organism: Homo sapiens.

Upstream: MIR221 inhibits (-) DDIT4. Luciferase activity assay [Pineau 2010, PMID 20018759]
Upstream: TP53 activates (+) DDIT4 by transcription regulation. Automated transfer [Riley 2008, PMID 18431400]
Interacts with: LRIF1 (Y2H) [PMID 16169070]; HSPA4 (IP) [PMID 16713569]; RIF1 (Y2H) [PMID 17145710]